Supersaturation is a major driving force for protein aggregation in neurodegenerative diseases
Supersaturation is a major driving force for protein aggregation in neurodegenerative diseases. Prajwal Ciryam, et al. Trends Pharmacol Sci. ;36(2):72-77. PMC4643722, Figure 3

(A) Organisation of the proteins involved in the primary (proximal) and secondary (distal) events in the amyloid cascade hypothesis []. According to this hypothesis the initial aggregation of Aβ triggers a series of proximal events (inner ring, blue scale), which is then followed by another series of distal events involving proteins in the same networks (outer ring, grey scale). Supersaturation scores are scaled from green (low scores) to red (high scores). (B) Supersaturated proteins (in red) in the KEGG `Alzheimer's disease pathway'. Some of these pathways (blue boxes), such as the processing of APP (I), the presenilins (II), apolipoprotein E (III) and tau (IV) are known to be linked to genetic perturbations that drive the disease (inner ring in panel A). In addition to these factors, which are proximal to the primary cause of cellular toxicity, other major pathways, such as oxidative phosphorylation (V, grey box) and endoplasmic reticulum function are distal to the causes. Supersaturated proteins populate both those processes that are tied to the primary aggregation events (I–IV) and those that are likely the result of it (V).

Possible Homo sapiens genes, matched automatically to the figure's text: APP, FADD, CAT
